Text mining of the figure suggests these Homo sapiens genes: E2F4, ATAD2, E2F1, E2F2, E2F3, SPIN1
Text mining of the figure suggests these Mus musculus genes: dp, E2f4, Atad2, E2f1, E2f2, E2f3, Spin1

Caption: The regulatory network of the RB-E2F pathway in gastric cancer. When cells receive growth stimuli, activation of CDKs leads to the phosphorylation of pocket proteins, collapse of the previously formed RB-E2F complexes and DREAM complexes. The subsequent release of E2F1-3 can activate target genes required for cell cycle entry. Meanwhile, this pathway is also regulated by upstream and downstream molecules in gastric cancer, such as CKIs, p53, TGF-β1, ATAD2 and SPIN1.
Paper: The Role and Clinical Implications of the Retinoblastoma (RB)-E2F Pathway in Gastric Cancer. Tianyi Wu, et al. Front Oncol. 2021;11:655630. PMC8201093, F2
Pathway figure: Role and Clinical Implications of the Retinoblastoma (RB)-E2F Pathway in Gastric Cancer
